Receptor: AT4G26540
Organism: Arabidopsis thaliana

Ligands in cell-cell communication lists:
AT3G60650: listed by PlantPhoneDB; from literature
AT5G58480: listed by PlantPhoneDB; from STRING
RGF1: listed by PlantPhoneDB; from STRING; from literature
RGF2: listed by PlantPhoneDB; from STRING; from literature
RGF3: listed by PlantPhoneDB; from STRING; from literature
RGF4: listed by PlantPhoneDB; from literature
RGF5: listed by PlantPhoneDB; from STRING; from literature